Left side:
- 1,2-di-(9Z,12Z-octadecadienoyl)-sn-glycerol [1,2-dilinoleoyl-sn-glycerol]: CHEBI:77127; formula C39H68O5, charge 0; SMILES CCCCC/C=C\C/C=C\CCCCCCCC(=O)OC[C@H](CO)OC(=O)CCCCCCC/C=C\C/C=C\CCCCC
- UDP-alpha-D-galactose [UDP-α-D-galactose(2−)]: CHEBI:66914; formula C15H22N2O17P2, charge -2; SMILES O=c1ccn([C@@H]2O[C@H](COP(=O)([O-])OP(=O)([O-])O[C@H]3O[C@H](CO)[C@H](O)[C@H](O)[C@H]3O)[C@@H](O)[C@H]2O)c(=O)[nH]1
Right side:
- 1,2-di-(9Z,12Z-octadecadienoyl)-3-beta-D-galactosyl-sn-glycerol [1,2-di-(9Z,12Z-octadecadienoyl)-3-(β-D-galactosyl)-sn-glycerol]: CHEBI:90506; formula C45H78O10, charge 0; SMILES CCCCC/C=C\C/C=C\CCCCCCCC(=O)OC[C@H](CO[C@@H]1O[C@H](CO)[C@H](O)[C@H](O)[C@H]1O)OC(=O)CCCCCCC/C=C\C/C=C\CCCCC
- UDP [UDP(3−)]: CHEBI:58223; formula C9H11N2O12P2, charge -3; SMILES O=c1ccn([C@@H]2O[C@H](COP(=O)([O-])OP(=O)([O-])[O-])[C@@H](O)[C@H]2O)c(=O)[nH]1
- H(+) [hydron]: CHEBI:15378; formula H, charge 1; SMILES [H+]
Reaction SMILES (left to right): CCCCC/C=C\C/C=C\CCCCCCCC(=O)OC[C@H](CO)OC(=O)CCCCCCC/C=C\C/C=C\CCCCC.O=C1C=CN([C@@H]2O[C@H](COP(=O)([O-])OP(=O)([O-])O[C@H]3O[C@H](CO)[C@H](O)[C@H](O)[C@H]3O)[C@@H](O)[C@H]2O)C(=O)N1>>CCCCC/C=C\C/C=C\CCCCCCCC(=O)OC[C@H](CO[C@@H]1O[C@H](CO)[C@H](O)[C@H](O)[C@H]1O)OC(=O)CCCCCCC/C=C\C/C=C\CCCCC.O=C1C=CN([C@@H]2O[C@H](COP(=O)([O-])OP(=O)([O-])[O-])[C@@H](O)[C@H]2O)C(=O)N1.[H+]
Status: approved, chemically balanced.

Enzymes curated in Swiss-Prot (3 proteins, 1 organisms):
- Arabidopsis thaliana (Mouse-ear cress): MGD1, Monogalactosyldiacylglycerol synthase 1, chloroplastic (O81770; physiological direction left-to-right; experimental; PMID:11553816); MGD2, Monogalactosyldiacylglycerol synthase 2, chloroplastic (O82730; physiological direction left-to-right; experimental; PMID:11553816); MGD3, Monogalactosyldiacylglycerol synthase 3, chloroplastic (Q9SI93; physiological direction left-to-right; experimental; PMID:11553816)

Literature: PMID:11553816

These participants make up RHEA:48492: 1,2-di-(9Z,12Z-octadecadienoyl)-sn-glycerol + UDP-alpha-D-galactose = 1,2-di-(9Z,12Z-octadecadienoyl)-3-beta-D-galactosyl-sn-glycerol + UDP + H(+)
Gene Ontology function: GO:0046509 1,2-diacylglycerol 3-beta-galactosyltransferase activity
Specific form of: a 1,2-diacyl-sn-glycerol + UDP-alpha-D-galactose = a 1,2-diacyl-3-O-(beta-D-galactosyl)-sn-glycerol + UDP + H(+) (RHEA:14945)
